MNXR151725: Precorrin-4 C11-methyltransferase

Reaction: S-adenosyl-L-homocysteine (MNXM1102167) + Precorrin 5 (MNXM729933) = S-adenosyl-L-methionine (MNXM1363767) + Precorrin 4 (MNXM1368136)
Not balanced or not checked.
Compounds:
- S-adenosyl-L-homocysteine (MNXM1102167; chebi:57856), C14H20N6O5S, charge 0, SMILES NC1=NC=NC2=C1N=CN2[C@@H]1O[C@H](CSCC[C@H]([NH3+])C(=O)[O-])[C@@H](O)[C@H]1O
- Precorrin 5 (MNXM729933; biggM:pre5)
- S-adenosyl-L-methionine (MNXM1363767; chebi:59789), C15H23N6O5S, charge 1, SMILES C[S+](CC[C@H]([NH3+])C(=O)[O-])C[C@H]1O[C@@H](N2C=NC3=C2N=CN=C3N)[C@H](O)[C@@H]1O
- Precorrin 4 (MNXM1368136; biggM:pre4)
EC numbers: 2.1.1.133 (precorrin-4 C(11)-methyltransferase)

The same reaction in each source database:
- BiGG PC11M (Precorrin-4 C11-methyltransferase): S-Adenosyl-L-homocysteine + H+ + Precorrin 5 = S-Adenosyl-L-methionine + Precorrin 4
